Pathway figure: KEGG TNFA signaling and its association with the PI3K-AKT signaling pathway
Paper: The Anticancer Effects of Marine Carotenoid Fucoxanthin through Phosphatidylinositol 3-Kinase (PI3K)-AKT Signaling on Triple-Negative Breast Cancer Cells. Shade’ A. Ahmed, et al. Molecules. 2024 Jan;29(1). PMC10779870, F11
Possible Homo sapiens genes, matched automatically to the figure's text: TNF, TRAF2, TRAF3

Caption: KEGG TNF-α signaling and its association with the PI3K-AKT signaling pathway. The KEGG pathway map displays the PI3K-AKT pathway activated by TNF signaling. TNF binds to TNF receptor 2 (TNFR2) and mediates intracellular signaling, which activates many genes, leading to cell survival and apoptosis. TNFR2 leads to the stimulation of PI3K, which then activates AKT and cell survival. Red boxes indicate TNF activation of the PI3K-AKT signaling pathway
